A KEGG ortholog group

## Reactions catalysed
* (3S)-Citramalyl-CoA <=> Itaconyl-CoA + H2O (R02491)

## Pathways
* C5-Branched dibasic acid metabolism (map00660)
* Metabolic pathways (map01100)

## Functional classification
* Enzymes > 4. Lyases > 4.2  Carbon-oxygen lyases > 4.2.1  Hydro-lyases > 4.2.1.56  this ortholog

The ortholog described above: itaconyl-CoA hydratase
KEGG ortholog K18290
Symbol: ich-Y
EC: 4.2.1.56

## Cross-references
* COG: COG2030
* GO: 0050011

## References
* Sasikaran J et al. Bacterial itaconate degradation promotes pathogenicity. Nat Chem Biol 10:371-7 (2014) doi:10.1038/nchembio.1482
